Poxviridae DNA-directed RNA polymerase 147 kDa subunit
KEGG ortholog K25273
Symbol: RPO147
EC: 2.7.7.6

Pathways
RNA polymerase (map03020)
Viral replication (map03240)
Virion - Orthopoxvirus (map03268)

Functional classification
KEGG Orthology (KO) > Brite Hierarchies > Viral protein families > Viral proteins
Enzymes > 2. Transferases > 2.7  Transferring phosphorus-containing groups > 2.7.7  Nucleotidyltransferases > 2.7.7.6  DNA-directed RNA polymerase
Viral proteins > dsDNA viruses > Poxviridae
RNA polymerases [br01611.html] > RNA polymerases in prokaryotes and eukaryotes

Cross-references
GO: 0003899

References
Hillen HS et al. Structural Basis of Poxvirus Transcription: Transcribing and Capping Vaccinia Complexes. Cell 179:1525-1536.e12 (2019) PMID:31835031
